Automatic matches of the figure's words to Homo sapiens gene names (unchecked): ACTG1, NT5C2, ACTB, ACTA2, ACTG2, ACTA1, ACTC1

Caption: Wnt signaling and macrophages. Wnt signaling pathway is one of the most important pathways regulating cells proliferation, differentiation, polarity, and migration. At least two distinct pathways transduce Wnt signals: canonical Wnt/β-catenin pathway and the β-catenin independent noncanonical Wnt pathway (Wnt/Ca2+signaling and Wnt/planar cell polarity (PCP) signaling). Wnt/β-catenin signaling pathway is upregulated in many cancers. Lack of β-catenin degradation and its nuclear accumulation is an evidence of activated Wnt/β-catenin pathway. β-catenin acts in the nucleus as a transcription factor increasing cancer proliferation and survival. Activation of Wnt/PCP signaling during development results in cytoskeleton remodeling (by Rho, Ras, and JNK) promoting cell movement. Calcium dependent Wnt increases the motility of various cell types by regulating the formation of lamellipodia. It also increases expression of vimentin and therefore induces an epithelial-mesenchymal transition, the crucial step in metastasis. Macrophages infiltrated to tumour mass inhibit cell proliferation as effect of inhibition of Wnt/β-catenin pathway. However canonical and noncanonical Wnt pathways work on the principle of antagonism, so macrophages inhibiting β-catenin pathway activate noncanonical Wnt pathway and lead to cytoskeleton remodeling in cancer cells and facilitate their motility.
Paper: Immune Cells in Cancer Therapy and Drug Delivery. Ceren Eyileten, et al. Mediators Inflamm. 2016;2016:5230219. PMC4860248, Figure 1
Pathway figure: Wnt signaling and macrophages
